Pathway figure: Mechanisms underlying anti-angiogenic therapy cardiotoxicity
Paper: The Potential Role of Aerobic Exercise to Modulate Cardiotoxicity of Molecularly Targeted Cancer Therapeutics. Jessica M. Scott, et al. Oncologist. 2013 Feb;18(2):221-231. PMC3579607, Figure 3

Caption: Mechanisms underlying anti-angiogenic therapy cardiotoxicity. Inhibition of VEGF signaling with tyrosine kinase inhibitor-directed therapies impacts numerous signaling pathways resulting in inhibition of angiogenesis, and protein synthesis and degradation via the PI3K-Akt-NO pathway; and inhibition of cell proliferation and differentiation via the MAPK-ERK pathway. Monoclonal inhibitors include bevacizumab and ramucirumab; multikinase inhibitors include sunitinib, axitinib, pazopanib, motesanib, vadetanib, and sorafenib.Abbreviations: MAPK, mitogen-activated protein kinase; NO, nitric oxide; PI3K, phosphatidylinositol 3-kinase; VEGF, vascular endothelial growth factor.
